Enzyme: MAP3K14 (mitogen-activated protein kinase kinase kinase 14)
Species: Homo sapiens
Database: iPTMnet

Substrates (phosphorylation sites) (3):
- CHUK (component of inhibitor of nuclear factor kappa B kinase complex): S176 (HPRD); S180 (HPRD); S176 (neXtProt); S176 (SIGNOR); S180 (SIGNOR); S176 (UniProt); PMID 16286467, 9520446, 9819420
- IKBKB (inhibitor of nuclear factor kappa B kinase subunit beta): S177 (HPRD); S181 (HPRD); PMID 10022904, 10195894, 10779355, 9689078
- NFKB2 (nuclear factor kappa B subunit 2): S865 (HPRD); S869 (HPRD); S866 (SIGNOR); S870 (SIGNOR); S866 (UniProt); S870 (UniProt); PMID 11239468
